MNXR101947: N formyltyrosine oxidase

Reaction: N N bisformyl dityrosine (MNXM147516) + NADP(+) (MNXM5) = 2 N-formyl-L-tyrosine (MNXM63755) + NADPH (MNXM738702)
Not balanced or not checked.
Compounds:
- N N bisformyl dityrosine (MNXM147516; biggM:Nbfortyr)
- NADP(+) (MNXM5; chebi:58349), C21H25N7O17P3, charge -3, SMILES NC(=O)C1=CC=C[N+]([C@@H]2O[C@H](COP(=O)([O-])OP(=O)([O-])OC[C@H]3O[C@@H](N4C=NC5=C4N=CN=C5N)[C@H](OP(=O)([O-])[O-])[C@@H]3O)[C@@H](O)[C@H]2O)=C1
- N-formyl-L-tyrosine (MNXM63755; chebi:50603), C10H11NO4, charge 0, SMILES O=CN[C@@H](CC1=CC=C(O)C=C1)C(=O)O
- NADPH (MNXM738702; chebi:57783), C21H26N7O17P3, charge -4, SMILES NC(=O)C1=CN([C@@H]2O[C@H](COP(=O)([O-])OP(=O)([O-])OC[C@H]3O[C@@H](N4C=NC5=C4N=CN=C5N)[C@H](OP(=O)([O-])[O-])[C@@H]3O)[C@@H](O)[C@H]2O)C=CC1

The same reaction in each source database:
- BiGG NFTYROX (N formyltyrosine oxidase): Nicotinamide adenine dinucleotide phosphate + N N bisformyl dityrosine C20H22N2O8 = H+ + Nicotinamide adenine dinucleotide phosphate - reduced + 2 N Formyl L tyrosine C10H10NO4
